Ortholog: regulator of ribosome biosynthesis
KEGG ortholog K14852
Symbol: RRS1

Functional classification
- KEGG Orthology (KO) > Brite Hierarchies > Protein families: genetic information processing > Ribosome biogenesis
- Ribosome biogenesis > Eukaryotic type > Pre-60S particles > Other pre-60S particles

Genes in model organisms
- Homo sapiens (human): RRS1
- Mus musculus (house mouse): Rrs1
- Drosophila melanogaster (fruit fly): CG32409
- Caenorhabditis elegans (nematode): rrsr-1
- Saccharomyces cerevisiae (budding yeast): RRS1
- Arabidopsis thaliana (thale cress): AT2G37990
- Rattus norvegicus (rat): Rrs1
- Danio rerio (zebrafish): rrs1
- Schizosaccharomyces pombe (fission yeast): rrs1
- Oryza sativa japonica (Japanese rice): 4337459

References
- Zhang J et al. Assembly factors Rpf2 and Rrs1 recruit 5S rRNA and ribosomal proteins rpL5 and rpL11 into nascent ribosomes. Genes Dev 21:2580-92 (2007) PMID:17938242
- Tsuno A et al. RRS1, a conserved essential gene, encodes a novel regulatory protein required for ribosome biogenesis in Saccharomyces cerevisiae. Mol Cell Biol 20:2066-74 (2000) PMID:10688653
